ModelSEED biochemistry: reactions without an EC number (Secondary Database) (part 1 of 15)

2686 reactions.

rxn00073 | rxn00073 | NAD + H+ + 2 Vitamin B12r <=> NADH + 2 Vitamin B12 | not balanced as written (MI:-:-2/H:4/R:2|CI:4)
rxn00081 | rxn00081 | NADPH + 2 Vitamin B12 <=> NADP + H+ + 2 Vitamin B12r | not balanced as written (MI:-:2/H:-4/R:-2|CI:-4)
rxn00180 | Glutamate 5-kinase | ATP + L-Glutamate <=> ADP + alpha-D-Glutamyl phosphate | dG'0 7.5 +/- 0.6 kcal/mol (eQuilibrator); BiGG PRO1
rxn00277 | rxn00277 | HCN => Glycine | not balanced as written (MI:C:-1/H:-4/O:-2)
rxn00349 | rxn00349 | L-Aspartate <=> alpha-Amino acid | not balanced as written (MI:C:-2/H:-2/O:-2/R:1|CI:1)
rxn00535 | rxn00535 | NADPH + O2 + 3-Oxopropionyl-CoA => H2O + NADP + Malonyl-CoA
rxn00574 | rxn00574 | 3 H+ + Nitrate => H2O + Nitrite | not balanced as written (CI:2)
rxn00609 | myo-Inositol-1-phosphate synthase | D-glucose-6-phosphate => Inositol 1-phosphate | BiGG MI1PS; also called 1L-myo-Inositol-1-phosphate lyase (isomerizing)
rxn00663 | rxn00663 | H2O + beta-Alanyl-CoA => CoA + H+ + beta-Alanine
rxn00666 | rxn00666 | 3-Aminopropiononitrile => beta-Alanine | not balanced as written (MI:N:1/O:-2|CI:1)
rxn00681 | rxn00681 | 2-Hydroxyglutarate => Glyoxalate + Propionyl-CoA | not balanced as written (MI:C:-21/H:-31/N:-7/O:-15/P:-3/S:-1|CI:3)
rxn00733 | rxn00733 | Anthranilate <=> Indole-3-acetaldoxime | not balanced as written (MI:C:3/H:4/N:1/O:-1|CI:1)
rxn00734 | rxn00734 | 0.5 O2 + Phosphate + H+ + 2-Oxobutyrate => H2O + CO2 + Propionyl phosphate | dG'0 -68.4 +/- 1.3 kcal/mol (Group contribution)
rxn00750 | rxn00750 | L-Glutamate + Dopaquinone => 14 H+ + Pyrroloquinoline-quinone | not balanced as written (CI:-12)
rxn00760 | rxn00760 | NH3 + Pyruvate + H+ <=> H2O + 3-Chloro-L-alanine | dG'0 -9.9 +/- 1.3 kcal/mol (Group contribution); not balanced as written (MI:Cl:1|CI:-1)
rxn00796 | biotin synthase | 2 S + Dethiobiotin => H+ + BIOT + H2S | BiGG BTS, BTS3r
rxn01077 | ATP:D-glucuronate 1-phosphotransferase | ATP + Glucuronate <=> ADP + D-Glucuronate 1-phosphate
rxn01209 | 5-Formyltetrahydrofolate:10-Formyltetrahydrofolate isomerase | H2O + ATP + 5-Formyltetrahydrofolate => ADP + Phosphate + H+ + 10-Formyltetrahydrofolate | BiGG FTHFI
rxn01235 | rxn01235 | Taurocyamine => Taurine | not balanced as written (MI:C:1/H:2/N:2)
rxn01245 | 4-Methyl-2-oxopentanoate:lipoamide oxidoreductase(decarboxylating and acceptor-2-methylpropanoylating) | H+ + 4MOP + Lipoamide <=> CO2 + S-(3-Methylbutanoyl)-dihydrolipoamide | BiGG 4M2OPLOXRD, ODHi; also called (2-methylpropanoyl)transferase] lipoyllysine 2-oxidoreductase; (decarboxylating, acceptor-2-methylpropanoylating); 4-methyl-2-oxopentanoate:[dihydrolipoyllysine-residue
rxn01264 | rxn01264 | Glycine + Niacin <=> H2O + Nicotinurate
rxn01267 | rxn01267 | H+ + Quinolinate => CO2 + Niacin
rxn01342 | rxn01342 | Androstenedione => 7alpha-Hydroxyandrostenedione | not balanced as written (MI:O:1)
rxn01412 | rxn01412 | NADP + Sphingoid <=> NADPH + H+ + 3-Ketosphingosine | dG'0 6.2 +/- 0.3 kcal/mol (eQuilibrator)
rxn01470 | rxn01470 | Iridodial => Geranyldiphosphate | not balanced as written (MI:H:-1/O:-5/P:-2|CI:3)
rxn01534 | rxn01534 | Retinal <=> Iodopsin | not balanced as written (MI:O:-1/R:1)
rxn02146 | rxn02146 | 4-Pyridoxate => 2 H+ + 5-Formyl-3-hydroxy-2-methylpyridine-4-carboxylate | dG'0 -6.6 +/- 0.5 kcal/mol (eQuilibrator); not balanced as written (CI:2)
rxn02152 | rxn02152 | NADP + HCN + Cbl <=> NADPH + Vitamin B12 | not balanced as written (MI:-:-2/C:-1/H:2/N:-1/R:1|CI:3)
rxn02225 | rxn02225 | 2 Phosphate + alpha-Aminoadipoyl-C6-AMP => H2O + ATP + L-2-Aminoadipate
rxn02372 | rxn02372 | Vitamin D3 => Provitamin D3
rxn02626 | rxn02626 | Morphine <=> Codeine | not balanced as written (MI:C:1/H:2)
rxn02644 | rxn02644 | 2 S-Adenosyl-L-methionine + Desmosterol <=> 2 S-Adenosyl-homocysteine + 2 H+ + Stigmasterol
rxn02658 | rxn02658 | NPP => PPi + Trichodiene
rxn02662 | rxn02662 | H2O + 2-Oxepanone <=> 2 H+ + Hexan-1-ol-6-oate | not balanced as written (CI:2)
rxn02664 | rxn02664 | 2-Oxepanone => 6-Oxohexanoate | not balanced as written (MI:H:-1/O:1|CI:-1)
rxn02672 | rxn02672 | Cycloartenol <=> Zymosterol + Propene
rxn02793 | rxn02793 | L-2,4-Diaminobutyrate => 5 H+ + L-3-Cyanoalanine | not balanced as written (CI:-4)
rxn02838 | rxn02838 | O2 + 2 H+ + Indoxyl => H2O + Dihydroxyindole | not balanced as written (CI:2)
rxn02846 | rxn02846 | Phosphonoalanine => 3-Phosphonopyruvate | not balanced as written (MI:H:4/N:1/O:-1|CI:1)
rxn02856 | rxn02856 | H2O + Imidazole pyruvate => CO2 + H+ + 4-Imidazoleacetate | not balanced as written (CI:-2)
rxn02950 | 3-Methyl-2-oxopentanoate:lipoamide oxidoreductase(decarboxylating and acceptor-2-methylpropanoylating) | H+ + Lipoamide + 3MOP <=> CO2 + S-(2-Methylbutanoyl)-dihydrolipoamide | BiGG 3M2OPLOXRD, ODH2i; also called (2-methylpropanoyl)transferase] lipoyllysine 2-oxidoreductase; (S)-3-Methyl-2-oxopentanoate:[dihydrolipoyllysine-residue; (decarboxylating, acceptor-2-methylpropanoylating)
rxn02960 | rxn02960 | H+ + Phosphonoalanine => CO2 + Ciliatine
rxn02984 | rxn02984 | 4-Imidazolone-5-propanoate => NH3 + Formate + 4-Oxoglutaramate | not balanced as written (MI:H:4/O:3)
rxn03103 | rxn03103 | H+ + 4-Carboxymethylenebut-2-en-4-olide => 2-Chloro-5-oxo-2,5-dihydrofuran-2-acetate | not balanced as written (MI:Cl:-1|CI:1)
rxn03189 | rxn03189 | 4alpha-Methylcholesta-8-en-3beta-ol => 14-Demethyllanosterol | not balanced as written (MI:C:-1)
rxn03257 | rxn03257 | NADPH + 19-Hydroxyandrostenedione => NADP + 3 H+ + 19-Oxoandrostendione | dG'0 -20.1 +/- 0.7 kcal/mol (eQuilibrator); not balanced as written (CI:4)
rxn03262 | rxn03262 | Salutaridinol acetate <=> Thebaine | not balanced as written (MI:C:-2/H:-4/O:-2)
rxn03332 | rxn03332 | S + Hercynine <=> Ergothioneine
rxn03348 | rxn03348 | NADH + PACT => NAD + 6-Hydroxyhexanoate | not balanced as written (MI:C:-2/H:2/O:1)
rxn03349 | rxn03349 | H2O + NADP + PACT => NADPH + Adipate | not balanced as written (MI:C:-2/H:-1/O:1|CI:-3)
rxn03376 | rxn03376 | O2- + Selenocysteine <=> Selenocysteine selenate | not balanced as written (CI:3)
rxn03386 | rxn03386 | ATP + GTP + Cobinamide + alpha-Ribazole <=> ADP + PPi + 2 H+ + GMP + Vitamin B12 | not balanced as written (MI:-:-1/H:3/R:1|CI:5)
rxn03398 | SHCHCSYNTH-RXN.c | Isochorismate + Succinatesemialdehyde-thiamindiphosphateanion <=> Pyruvate + TPP + SHCHC | BiGG SHCHCS2; also called 2-succinyl-6-hydroxy-2,4-cyclohexadiene 1-carboxylate synthase; 2-succinyl-6-hydroxy-2-4-cyclohexadiene1-carboxylatesynthase
rxn03401 | rxn03401 | Indole-3-acetaldoxime <=> Glucobrassicin | not balanced as written (MI:C:6/H:9/O:8/S:2|CI:-1)
rxn03405 | UDP-N-acetylglucosamine-N-acetylmuramyl-(pentapeptide)pyrophosphoryl-undecaprenol N-acetylglucosamine transferase | UDP-N-acetylglucosamine + N-acetylmuramoyl-L-alanyl-D-glutamyl-L-lysyl-D-alanyl-D-alanine-diphosphoundecaprenol <=> UDP + H+ + Undecaprenyl-diphospho-N-acetylmuramoyl-(N-acetylglucosamine)-L-alanyl-D-glutamyl-L-lysyl-D-alanyl-D-alanine | BiGG UAGPT1
rxn03444 | rxn03444 | D-Glucose + Tyrosol <=> H2O + Salidroside | dG'0 1.7 +/- 0.4 kcal/mol (eQuilibrator)
rxn03451 | rxn03451 | Pimaradiene => Abietate | not balanced as written (MI:H:-3/O:2|CI:-1)
rxn03454 | rxn03454 | NADP + Hexan-1-ol-6-oate <=> NADPH + 6-Oxohexanoate | not balanced as written (CI:-2)
rxn03520 | rxn03520 | Phosphonoacetaldehyde => Hydroxymethylphosphonate | not balanced as written (MI:C:-1)
rxn03521 | rxn03521 | Hydroxymethylphosphonate => Foscarnet | dG'0 -43.2 +/- 1.3 kcal/mol (Group contribution); not balanced as written (MI:H:-4/O:1|CI:-2)
rxn03522 | rxn03522 | Bialaphos => Foscarnet | not balanced as written (MI:C:10/H:21/N:3/O:1|CI:2)
rxn03543 | Penicillin-N,2-oxoglutarate:oxygen oxidoreductase (ring-expanding) | 2 2-Oxoglutarate + Penicillin N => H2O + 2 CO2 + 2 Succinate + Deacetylcephalosporin C | not balanced as written (MI:O:-4)
rxn03645 | rxn03645 | NADH + 17alpha-Hydroxypregnenolone => NADP + 17alpha,21-Dihydroxypregnenolone | not balanced as written (MI:H:-2/O:4/P:1|CI:-1)
rxn03760 | rxn03760 | NADPH + H+ + 4-Dedimethylamino-4-oxo-anhydrotetracycline => H2O + NADP + 4-Hydroxy-6-methylpretetramide
rxn03761 | rxn03761 | 6-Methylpretetramide => 4-Hydroxy-6-methylpretetramide | not balanced as written (MI:O:1)
rxn03768 | rxn03768 | Clavulanate => 2 H+ + Clavulanate-9-aldehyde | dG'0 -6.6 +/- 0.5 kcal/mol (eQuilibrator); not balanced as written (CI:-2)
rxn03802 | rxn03802 | NAD + L-Glutamine + L-Inositol <=> NADH + H+ + 2-Oxoglutaramate + scyllo-Inosamine | dG'0 5.2 +/- 0.8 kcal/mol (eQuilibrator)
rxn03803 | rxn03803 | Ornithine + Streptidine 6-phosphate => L-Arginine + N-Amidino-scyllo-inosamine 4-phosphate | not balanced as written (MI:H:-2/N:-1/O:1|CI:-1)
rxn03812 | rxn04287 | dTDP-3-oxo-4,6-dideoxy-alpha-D-glucose => dTDP-3-oxo-6-deoxy-alpha-D-glucose | not balanced as written (MI:O:-1)
rxn03813 | rxn03813 | dTDP-3-amino-3,4,6-trideoxy-alpha-D-glucose => dTDP-3-oxo-4,6-dideoxy-alpha-D-glucose | not balanced as written (MI:H:4/N:1/O:-1|CI:1)
rxn03815 | rxn03815 | dTDP-4-oxo-2,6-dideoxy-alpha-D-glucose => 2 H+ + dTDP-3,4-dioxo-2,6-dideoxy-D-glucose | dG'0 -11.3 +/- 0.6 kcal/mol (eQuilibrator); not balanced as written (CI:-2)
rxn03817 | rxn03817 | S-Adenosyl-L-methionine + dTDP-4-oxo-2,6-dideoxy-L-glucose <=> S-Adenosyl-homocysteine + H+ + dTDP-4-oxo-3-methyl-2,6-dideoxy-beta-L-glucose
rxn03818 | rxn03818 | 2 H+ + dTDP-4-oxo-3-methyl-2,6-dideoxy-beta-L-glucose <=> dTDP-beta-L-mycarose | not balanced as written (CI:-2)
rxn03826 | - | 2 H2O + ATP + NAD + CoA + FAD + Melilotate <=> NADH + PPi + AMP + Acetyl-CoA + 2 H+ + SALC + FADH2
rxn03828 | rxn03828 | 3-Isochromanone => CO2 + Styrene
rxn03834 | rxn03834 | O2 + 2 2-Indanone => 2 CO2 + 2 1-Formyl-2-indanone | not balanced as written (MI:C:-4/H:2/O:-4|CI:2)
rxn03902 | UDPMurAc(oyl-L-Ala-D-gamma-Glu-L-Lys-D-Ala-D-Ala):undecaprenyl- | Undecaprenylphosphate + UDP-N-acetylmuramoyl-L-alanyl-D-glutamyl-L-lysyl-D-alanyl-D-alanine <=> UMP + N-acetylmuramoyl-L-alanyl-D-glutamyl-L-lysyl-D-alanyl-D-alanine-diphosphoundecaprenol | BiGG PAPPT1; also called phosphate phospho-N-acetylmuramoyl-pentapeptide-transferase; phospho-N-acetylmuramoyl-pentapeptide-transferase (alpha-glutamate)
rxn03939 | rxn03939 | H2O + 3'-Keto-3'-deoxy-ATP => PPi + H+ + 3'-Keto-3'-deoxy-AMP | dG'0 -9.9 +/- 1.5 kcal/mol (dGPredictor)
rxn04072 | rxn04072 | Glycolaldehyde <=> Pyridoxol | not balanced as written (MI:C:6/H:7/N:1/O:1)
rxn04099 | rxn04099 | O2- + Tabersonine => Horhammericine | not balanced as written (CI:1)
rxn04155 | rxn04155 | H2O + Mg-Protoporphyrin IX 13-monomethyl ester <=> 2 H+ + 13(1)-Hydroxy-Mg-protoporphyrin IX 13-monomethyl ester | not balanced as written (CI:2)
rxn04156 | rxn04156 | 13(1)-Hydroxy-Mg-protoporphyrin IX 13-monomethyl ester <=> 2 H+ + 13(1)-Oxo-Mg-protoporphyrin IX 13-monomethyl ester | not balanced as written (CI:2)
rxn04157 | rxn04157 | 13(1)-Oxo-Mg-protoporphyrin IX 13-monomethyl ester <=> 2 H+ + Divinylprotochlorophyllide | not balanced as written (CI:2)
rxn04258 | rxn04258 | (4S,7R)-4-Isopropenyl-7-methyl-2-oxo-oxepanone => (3S)-6-Hydroxy-3-isopropenyl-heptanoate | not balanced as written (MI:H:1/O:1|CI:-1)
rxn04279 | (-)-Isopiperitenone reductase | (+)-cis-Isopulegone => 2 H+ + Isopiperitenone | dG'0 -14.8 +/- 0.7 kcal/mol (eQuilibrator); not balanced as written (CI:-2)
rxn04287 | rxn04287 | dTDP-3-oxo-6-deoxy-D-glucose <=> dTDP-3-oxo-4,6-dideoxy-D-glucose | not balanced as written (MI:O:-1)
rxn04293 | rxn04293 | NADPH + H+ + dTDP-4-oxo-2,6-dideoxy-D-glucose <=> NADP + dTDP-L-olivose
rxn04304 | rxn04304 | dTDP-L-megosamine => dTDP 1-ester with 2,6-dideoxy-L-erythro-hexopyranos-3-ulose | not balanced as written (MI:C:2/H:8/N:1/O:-1|CI:1)
rxn04309 | rxn04309 | 2 Malonyl-CoA + Propionyl-CoA + 5 Methylmalonyl-CoA <=> 8 CoA + 7 CO2 + Tylactone | not balanced as written (MI:C:1/H:17/O:-3|CI:7)
rxn04310 | rxn04310 | NADPH + O2 + 5-O-beta-D-Mycaminosyltylactone => H2O + NADP + 5-O-beta-D-Mycaminosyltylonolide | not balanced as written (MI:H:-1/O:1|CI:1)
rxn04319 | rxn04319 | CoA + CO2 + 10-Deoxymethynolide => Malonyl-CoA + Propionyl-CoA + Methylmalonyl-CoA | not balanced as written (MI:C:-34/H:-44/N:-14/O:-33/P:-6/S:-2|CI:10)
rxn04320 | rxn04320 | CoA + CO2 + Narbonolide => Malonyl-CoA + Propionyl-CoA + Methylmalonyl-CoA | not balanced as written (MI:C:-31/H:-40/N:-14/O:-32/P:-6/S:-2|CI:10)
rxn04341 | rxn04341 | 7 Malonyl-CoA + 2-Methylbutyryl-CoA + 5 Methylmalonyl-CoA <=> 13 CoA + 12 CO2 + 6,8a-Seco-6,8a-deoxy-5-oxoavermectin ''2a'' aglycone | not balanced as written (MI:H:20/O:-5|CI:12)
rxn04342 | rxn04342 | 7 Malonyl-CoA + 2-Methylbutyryl-CoA + 5 Methylmalonyl-CoA <=> 13 CoA + 12 CO2 + 6,8a-Seco-6,8a-deoxy-5-oxoavermectin ''1a'' aglycone | not balanced as written (MI:H:18/O:-6|CI:12)
rxn04343 | rxn04343 | 7 Malonyl-CoA + Isobutyryl-CoA + 5 Methylmalonyl-CoA <=> 13 CoA + 12 CO2 + 6,8a-Seco-6,8a-deoxy-5-oxoavermectin ''2b'' aglycone | not balanced as written (MI:H:20/O:-5|CI:12)
rxn04344 | rxn04344 | 7 Malonyl-CoA + Isobutyryl-CoA + 5 Methylmalonyl-CoA <=> 13 CoA + 12 CO2 + 6,8a-Seco-6,8a-deoxy-5-oxoavermectin ''1b'' aglycone | not balanced as written (MI:H:18/O:-6|CI:12)
rxn04361 | rxn04361 | Soyasapogenol B + beta-Fabatriose <=> H2O + Soyasaponin I | dG'0 3.1 +/- 0.5 kcal/mol (eQuilibrator)
rxn04369 | rxn04369 | 3 H+ + 3 Malonyl-CoA + Feruloyl-CoA => 4 CoA + 3 CO2 + Homoeriodictyol
rxn04370 | rxn04370 | 3 H+ + 3 Malonyl-CoA + Caffeoyl-CoA => 4 CoA + 3 CO2 + Eriodictyol
rxn04380 | S-adenosyl-L-methionine:homoprotocatechuate O-methyltransferase | S-Adenosyl-L-methionine + Homoprotocatechuate <=> S-Adenosyl-homocysteine + H+ + 3-Methoxy-4-hydroxyphenylacetate
rxn04405 | rxn04405 | Ethylene + Mirtillin => Enin
rxn04407 | rxn04407 | Naringenin => H2O + H+ + Daidzein
rxn04410 | rxn04410 | Liquiritigenin => Genistein | not balanced as written (MI:H:-3/O:1|CI:-1)
rxn04420 | rxn04420 | (+)-Medicarpin => Vestitone | not balanced as written (MI:O:-1)
rxn04421 | rxn04421 | O2- + (+)-Medicarpin => Ferreirin | not balanced as written (CI:-1)
rxn04435 | rxn04435 | p-Coumaroyl quinic acid => Chlorogenate | not balanced as written (MI:O:1)
rxn04460 | rxn04460 | Apiforol <=> Apigeninidin | not balanced as written (MI:H:-4/O:-1)
rxn04461 | rxn04461 | Luteoforol <=> Luteolinidin | not balanced as written (MI:H:-4/O:-1)
rxn04481 | rxn04481 | O2- + p-hydroxyphenylpyruvate => CO2 + (S)-4-Hydroxymandelate | not balanced as written (CI:1)
rxn04495 | rxn04495 | 100-1 + dTDP-beta-D-olivose <=> H+ + dTDP + Urdamycin B
rxn04497 | rxn04497 | 104-2 + dTDP-beta-D-olivose + dTDP-beta-L-rhodinose <=> 2 H+ + 2 dTDP + 124-1
rxn04499 | rxn04499 | Urdamycinone F + dTDP-beta-D-olivose + 2 dTDP-beta-L-rhodinose <=> 3 H+ + 3 dTDP + Urdamycin F
rxn04503 | rxn04503 | Urdamycin G + dTDP-beta-D-olivose <=> H+ + dTDP + Urdamycin A
rxn04504 | rxn04504 | Dehydrorabelomycin <=> Phenanthroviridone aglycon | not balanced as written (MI:C:1/N:1/O:1/R:1)
rxn04537 | rxn04537 | 3 H+ + Tetracenomycin F2 <=> CO + Tetracenomycin M
rxn04539 | rxn04539 | H+ + Tetracenomycin F1 <=> CO2 + Decarboxytetracenomycin F1
rxn04542 | rxn04542 | H+ + Tetracenomycin D3 <=> CO2 + Tetracenomycin D1
rxn04543 | rxn04543 | H+ + Tetracenomycin B3 => CO2 + Tetracenomycin B1
rxn04548 | rxn04548 | Premithramycinone + dTDP-beta-D-olivose <=> H+ + dTDP + Premithramycin A1
rxn04552 | rxn04552 | Premithramycin A3 + 2 dTDP-beta-D-olivose <=> 2 dTDP + Premithramycin B | not balanced as written (MI:C:1|CI:-2)
rxn04583 | rxn04583 | Cl- + 3-Amino-4,7-dihydroxycoumarin <=> H+ + 3-Amino-4,7-dihydroxy-8-chlorocoumarin | not balanced as written (CI:2)
rxn04594 | rxn04594 | Anatabine => Niacin | not balanced as written (MI:C:4/H:9/N:1/O:-2|CI:2)
rxn04665 | rxn04665 | Chlorobenzene => Cl- + p-Dichlorobenzene | not balanced as written (MI:Cl:-2/H:1|CI:1)
rxn04670 | rxn04670 | H2O + 2-Chloro-3-oxoadipate => Succinate + H+ + Chloroacetic acid
rxn04710 | rxn04710 | H+ + 5,6,7,8-Tetrahydro-2-naphthoic acid => CO2 + Tetralin
rxn04773 | rxn04773 | O2- + alpha-Carotene => Lutein | not balanced as written (CI:1)
rxn04799 | rxn04799 | Methane + Rifamycin W-hemiacetal => Rifamycin W | not balanced as written (MI:C:1/H:2)
rxn04899 | rxn04899 | H2O + Cl- + Chloroacetyl chloride => H+ + Chloroacetic acid | not balanced as written (MI:Cl:-2/H:-1|CI:1)
rxn04900 | rxn04900 | H2O + 2-(S-Glutathionyl)acetyl chloride => 2 H+ + Cl- + 2-S-Glutathionyl acetate
rxn05227 | Aspartate oxidase | FADH2 + Iminoaspartate => FAD + L-Aspartate
rxn05229 | NCAIR synthetase and NCAIR mutase | ATP + H2CO3 + AIR <=> ADP + Phosphate + H+ + 5'-Phosphoribosyl-4-carboxy-5-aminoimidazole | dG'0 -6.1 +/- 0.8 kcal/mol (eQuilibrator); also called phosphoribosylaminoimidazole carboxylase (ATP-dependent)
rxn05257 | LIPO4S24_BS | 2400 CDPglycerol + d12dg_BS <=> 2400 CMP + 2400 H+ + lipo4-24_BS | also called lipoteichoic acid synthesis (n=24), linked, unsubstituted
rxn05258 | LIPO1S24_BS | 2400 UDP-glucose + 2400 CDPglycerol + d12dg_BS <=> 2400 UDP + 2400 CMP + 4800 H+ + lipo1-24_BS | also called lipoteichoic acid synthesis (n=24), linked, glucose substituted
rxn05259 | LIPO2S24_BS | 2400 UDP-N-acetylglucosamine + 2400 CDPglycerol + d12dg_BS <=> 2400 UDP + 2400 CMP + 4800 H+ + lipo2-24_BS | also called lipoteichoic acid synthesis (n=24), linked, N-acetylglucosamine substituted
rxn05260 | TECA1S45 | UDP-N-acetylglucosamine + 45 CDPglycerol + UDP-N-acetyl-D-mannosamine <=> UDP + 45 CMP + 46 H+ + UMP + gtca1-45_BS | also called glycerol teichoic acid (n=45), unlinked, unsubstituted; not balanced as written (MI:H:3/O:2|CI:-1)
rxn05261 | TECA3S45 | H2O + 45 UDP-glucose + UDP-N-acetylglucosamine + 45 CDPglycerol + UDP-N-acetyl-D-mannosamine <=> 46 UDP + 45 CMP + 92 H+ + UMP + gtca3-45_BS | also called glycerol teichoic acid (n=45), unlinked, glucose substituted
rxn05262 | TECA2S45 | 45 H2O + 45 ATP + UDP-N-acetylglucosamine + 45 D-Alanine + 45 CDPglycerol + UDP-N-acetyl-D-mannosamine <=> 45 PPi + UDP + 45 AMP + 45 CMP + 91 H+ + UMP + gtca2-45_BS | also called glycerol teichoic acid (n=45), unlinked, D-ala substituted; not balanced as written (MI:H:-89/O:-44|CI:-1)
rxn05263 | minor teichoic acid synthesis (n=30) | 30 H2O + 30 UDP-glucose + 30 UDP-N-acetyl-D-galactosamine <=> 30 UDP + 60 H+ + 30 UMP + tcam | BiGG TECA4S, TECA4S_BS; not balanced as written (MI:H:-58/O:-29)
rxn05264 | LIPO3S24_BS | 2400 H2O + 2400 ATP + 2400 D-Alanine + 2400 CDPglycerol + d12dg_BS <=> 2400 PPi + 2400 AMP + 2400 CMP + 4800 H+ + lipo3-24_BS | also called lipoteichoic acid synthesis (n=24), unliked, D-alanine substituted; lipoteichoic acid synthesis (n=24), unlinked, D-alanine substituted
rxn05265 | PPTGS_BS | Undecaprenyl-diphospho-N-acetylmuramoyl--N-acetylglucosamine-L-ala-D-glu-meso-2-6-diaminopimeloyl-D-ala-D-ala <=> H+ + Bactoprenyl diphosphate + peptido_BS | also called Bactoprenyldiphospho-N-acetylmuramoyl-(N-acetyl-D-glucosaminyl)-; N-acetylmuranoyl-N-acetyl-D-glucosaminyltransferase; Peptidoglycan subunit synthesis; pentapeptide:peptidoglycan
rxn05266 | AMMQT7 | NADPH + S-Adenosyl-L-methionine + 2dmmq7 <=> NADP + S-Adenosyl-homocysteine + 2 H+ + mql7 | also called S-adenosylmethione:2-demthylmenaquinone methyltransferase (menaquinone 7); not balanced as written (CI:2)
rxn05267 | 1,4-dihydroxy-2-naphthoate octaprenyltransferase | NAD + 1-4-Dihydroxy-2-naphthoate + all-trans-Heptaprenyl diphosphate <=> NADH + CO2 + PPi + H+ + 2dmmq7 | BiGG DHNAOT7; not balanced as written (MI:C:-25/H:-39|CI:1)
rxn05268 | CDP-diacylglycerol--serine O-phosphatidyltransferae, yeast-specific, mitochondrial | Glycerol-3-phosphate + 0.01 CDP-diacylglycerol <=> CMP + H+ + 0.01 Phosphatidylglycerophosphate | BiGG CDGPT_BS, CDPDGPm_SC; also called CDP-diacylglycerol--serine O-phosphatidyltransferae, yeast-specific; not balanced as written (MI:C:5.940/H:5.940/N:2.970/O:1.980|CI:0.990)
rxn05270 | PAP_BS | H2O + 0.01 1,2-diacyl-sn-glycerol 3-phosphate <=> Phosphate + 0.01 1,2-Diacyl-sn-glycerol | also called phosphatidic acid phosphatase; not balanced as written (MI:H:-0.990/O:2.970/P:0.990|CI:-1.980)
rxn05273 | phosphatidylserine decarboxylase, yeast-specific, Golgi | 0.01 ps_BS <=> CO2 + 0.01 Phosphatidylethanolamine | BiGG PSDC_BS, PSERDg_SC; also called phosphatidylserine decarboxylase, yeast-specific; not balanced as written (MI:C:0.990/H:0.010/O:1.980|CI:0.010)
rxn05274 | b-ketoacyl synthetase (Iso-C14:0) | 10 NADPH + 14 H+ + 5 Malonyl-CoA + Isobutyryl-CoA <=> 4 H2O + 10 NADP + 6 CoA + 5 CO2 + fa1 | BiGG KAS1
rxn05275 | b-ketoacyl synthetase (Iso-C17:0) | 12 NADPH + 17 H+ + 6 Malonyl-CoA + Isovaleryl-CoA <=> 5 H2O + 12 NADP + 7 CoA + 6 CO2 + fa11 | BiGG KAS11
rxn05276 | b-ketoacyl synthetase (Anteiso-C17:0) | 12 NADPH + 17 H+ + 6 Malonyl-CoA + 2-Methylbutyryl-CoA <=> 5 H2O + 12 NADP + 7 CoA + 6 CO2 + fa12 | BiGG KAS12
rxn05278 | b-ketoacyl synthetase (Iso-C15:0) | 10 NADPH + 14 H+ + 5 Malonyl-CoA + Isovaleryl-CoA <=> 4 H2O + 10 NADP + 6 CoA + 5 CO2 + fa3 | BiGG KAS3
rxn05279 | b-ketoacyl synthetase (Anteiso-C15:0) | 10 NADPH + 14 H+ + 5 Malonyl-CoA + 2-Methylbutyryl-CoA <=> 4 H2O + 10 NADP + 6 CoA + 5 CO2 + fa4 | BiGG KAS4
rxn05280 | b-ketoacyl synthetase (Iso-C16:0) | 12 NADPH + 17 H+ + 6 Malonyl-CoA + Isobutyryl-CoA <=> 5 H2O + 12 NADP + 7 CoA + 6 CO2 + fa6 | BiGG KAS6
rxn05281 | phosphatidylserine synthase, yeast-specific | L-Serine + 0.01 CDP-diacylglycerol <=> CMP + H+ + 0.01 ps_BS | BiGG CDPDSP_BS, PSERS_SC; not balanced as written (MI:C:5.940/H:5.940/N:1.980/O:4.950/P:0.990|CI:-0.990)
rxn05282 | UGT_BS | 2 UDP-glucose + 0.01 1,2-Diacyl-sn-glycerol <=> 2 UDP + 2 H+ + 0.01 d12dg_BS | also called UDP-glucosyltransferase (diglucosyl); not balanced as written (MI:C:34.310/H:66.660/O:4.950/R:-0.020)
rxn05283 | UGT1_BS | UDP-glucose + 0.01 1,2-Diacyl-sn-glycerol <=> UDP + H+ + 0.01 m12dg_BS | also called UDP-glucosyltransferase (monoglucosyl); not balanced as written (MI:C:34.310/H:66.660/O:4.950/R:-0.020)
rxn05284 | UGT2_BS | 3 UDP-glucose + 0.01 1,2-Diacyl-sn-glycerol <=> 3 UDP + 3 H+ + 0.01 t12dg_BS | also called UDP-glucosyltransferase (triglucosyl); not balanced as written (MI:C:34.310/H:66.660/O:4.950/R:-0.020)
rxn05285 | LYSLG_BS | ATP + L-Lysine + 0.01 pgly_BS <=> PPi + AMP + H+ + 0.01 lysylpgly_BS | also called lysylphosphatidylglycerol synthesis
rxn05286 | CLPNS2_BS | 0.02 pgly_BS <=> Glycerol + 0.01 cdlp_BS | also called cardiolipin synthase
rxn05291 | b-ketoacyl synthetase (palmitate, n-C16:0) | 14 NADPH + Acetyl-CoA + 20 H+ + 7 Malonyl-CoA => 6 H2O + 14 NADP + 8 CoA + 7 CO2 + Palmitate | BiGG KAS8
rxn05293 | 2C-methyl-D-erythritol 2,4 cyclodiphosphate dehydratase | NADH + 2-C-methyl-D-erythritol2-4-cyclodiphosphate => H2O + NAD + 1-Hydroxy-2-methyl-2-butenyl 4-diphosphate | BiGG MECDPDH2; also called MECDPDH
rxn05294 | DNA synthesis | 0.884 dATP + 0.6692 dGTP + 0.6684 dCTP + 0.8807 TTP <=> 3.1023 PPi + DNA | also called DNA synthesis (gram positive); not balanced as written (MI:C:-15.355/H:-12.006/N:-11.533/O:-5.610/P:-1.102/R:3|CI:1.102)
rxn05295 | mRNA synthesis | 0.7706 ATP + 0.9496 GTP + 0.5853 CTP + 0.6331 UTP <=> 2.9386 PPi + mRNA | also called mRNA synthesis (gram positive); not balanced as written (CPDFORMERROR)
rxn05296 | Protein synthesis (B. subtilis) | 0.4928 L-Glutamate + 0.7723 Glycine + 0.5051 L-Alanine + 0.6114 L-Lysine + 0.2801 L-Aspartate + 0.3653 L-Arginine + 0.4928 L-Glutamine + 0.4091 L-Serine + 0.2145 L-Methionine + 0.1028 L-Tryptophan + 0.3329 L-Phenylalanine + 0.2097 L-Tyrosine + 0.1073 L-Cysteine + 0.6555 L-Leucine + 0.1546 L-Histidine + 0.3041 L-Proline + 0.2801 L-Asparagine + 0.5807 L-Valine + 0.3526 L-Threonine + 0.5107 L-Isoleucine <=> Protein | also called Protein synthesis (gram positive); not balanced as written (MI:C:-34.484/H:-70.866/N:-8.627/O:-15.759/R:2/S:-0.322|CI:-0.204)
rxn05320 | Biotin Carboxylase | ATP + BIOT + H2CO3 <=> H2O + ADP + Phosphate + carboxybiotin | not balanced as written (MI:H:1/O:1|CI:-1)
rxn05321 | Acetyl-CoA carbon-dioxide ligase | Acetyl-CoA + carboxybiotin <=> Malonyl-CoA + BIOT
rxn05457 | [Acyl-carrier-protein] acetyltransferase | CoA + Myristoyl-ACP <=> Myristoyl-CoA + ACP | BiGG FAS1_6_c; also called tetradecanoyl-ACP:[acyl-carrier-protein] transferase
rxn05734 | aldehyde dehydrogenase (glyoxylate, NAD) | H2O + NAD + Glyoxalate <=> NADH + 2 H+ + Oxalate | BiGG ALDD30, GLXO1
rxn05735 | aldehyde dehydrogenase (aminoacetaldehyde, NAD) | H2O + NAD + Aminoacetaldehyde => NADH + Glycine + 2 H+ | dG'0 -9.4 +/- 0.6 kcal/mol (eQuilibrator); also called aminoacetaldehyde dehydrogenase
rxn05740 | 1,4-alpha-glucan-branching enzyme | Phosphate + Glycogen <=> Glucose-1-phosphate + glycogen(n-1) | BiGG GLC3, GPH1; also called cpd00155 phosphorylase; not balanced as written (MI:C:6/H:10/O:5)
rxn05743 | inositol catabolic reactions (lumped) | ATP + 2-Inosose => ADP + 2 H+ + Glycerone-phosphate + 3-Oxopropanoate
rxn05744 | b-ketoacyl synthetase (n-C14:0) | 12 NADPH + Acetyl-CoA + 17 H+ + 6 Malonyl-CoA => 5 H2O + 12 NADP + 7 CoA + 6 CO2 + Myristic acid | BiGG KAS2
rxn05745 | aconitase, mitochondrial | 2-Methylcitrate <=> Methylisocitrate | dG'0 0.0 +/- 0.0 kcal/mol (eQuilibrator); BiGG ACONT3m, MCA; also called Methyl-cis-aconitase; aconitase
rxn05749 | succinate dehydrogenase | FADH2 + Menaquinone 7 <=> FAD + mql7 | not balanced as written (MI:C:-25/H:-42)
rxn05768 | rxn05768 | 2 5-Hydroxy-2-polyprenylphenol <=> O2 + 2 2-Polyprenylphenol
rxn05785 | unnamed reaction | Protein <=> L-Arginyl-tRNA | not balanced as written (MI:C:22/H:35/N:7/O:14/P:2)
rxn05789 | rxn05789 | Protein <=> L-Selenocysteinyl-tRNA(Ser) | not balanced as written (MI:C:14/H:24/N:-1/O:14/P:2/R:1/Se:1)
rxn05888 | rxn05888 | 3-phosphoadenylylsulfate + H+ + AH2 <=> ADP + Sulfite + A | not balanced as written (MI:H:1/N:1/R:1|CI:-1)
rxn05935 | rxn05935 | L-Histidine + Activated methyl group <=> Hercynine | not balanced as written (CPDFORMERROR)
rxn06004 | rxn06004 | UDP-xylose <=> UDP + Pentosans | not balanced as written (CPDFORMERROR)
rxn06007 | Aromatic alcohol:NAD+ oxidoreductase | NAD + Aromatic alcohol <=> NADH + H+ + Aromatic aldehyde | not balanced as written (CPDFORMERROR)
rxn06048 | N-Acetylneuraminate,hydrogen-donor:oxygen oxidoreductase | O2 + Neu5Ac + AH2 <=> H2O + NeuNGc + A | also called (N-acetyl-hydroxylating); not balanced as written (MI:H:2/N:1/R:1)
rxn06073 | rxn06073 | Camphene => Geranyldiphosphate | not balanced as written (MI:H:-1/O:-7/P:-2|CI:3)
rxn06107 | rxn06107 | 3 S-Adenosyl-homocysteine + 3 H+ + QH2 <=> O2 + 3 S-Adenosyl-L-methionine + 5-Hydroxy-2-polyprenylphenol
rxn06146 | rxn06146 | 2 H+ + Prostaglandin H2 + A <=> PGF2a + AH2 | not balanced as written (MI:N:-1/R:-1|CI:-2)
rxn06150 | rxn06150 | Farnesyldiphosphate <=> Polyprenol | not balanced as written (MI:H:1/O:-6/P:-2|CI:3)
rxn06259 | rxn06259 | R-CN <=> Cyanohydrin | not balanced as written (MI:C:1/H:1/O:1/R:1)
rxn06276 | rxn06276 | Rhodopsin <=> Bathorhodopsin
rxn06286 | rxn06286 | Dopaquinone + A <=> Leucodopachrome + AH2 | not balanced as written (MI:H:-1/N:-1/R:-1|CI:-1)
rxn06289 | rxn06289 | mql7 + Q <=> Isopentenyldiphosphate + Geranylgeranyl diphosphate + RING | not balanced as written (CPDFORMERROR)
rxn06308 | rxn06308 | UDP-L-arabinose <=> UDP + Pentosans | not balanced as written (CPDFORMERROR)
rxn06337 | rxn06337 | Ascorbate radical + A <=> Dehydroascorbate + AH2 | not balanced as written (MI:H:1/N:-1/R:-1|CI:2)
rxn06352 | rxn06352 | 18-Hydroxycorticosterone + A <=> 2 H+ + Aldosterone + AH2 | not balanced as written (MI:N:-1/R:-1|CI:2)
rxn06430 | rxn06430 | PPi + Vitamin K <=> H+ + Phytyl diphosphate + RING | not balanced as written (CPDFORMERROR)
rxn06497 | rxn06497 | beta-Carotene + A <=> Lycopene + AH2 | not balanced as written (MI:N:-1/R:-1)
rxn06498 | rxn06498 | gamma-Carotene + A <=> H+ + beta-Carotene + AH2 | not balanced as written (MI:H:1/N:-1/R:-1|CI:1)
rxn06534 | rxn06534 | PAN + A <=> Pantol + AH2 | not balanced as written (MI:H:3/N:-1/O:-1/R:-1|CI:1)
rxn06541 | rxn06541 | PPi + Vitamin E <=> H+ + Phytyl diphosphate + RING | not balanced as written (CPDFORMERROR)
rxn06593 | rxn06593 | N-Hydroxy-L-tyrosine + A <=> CO2 + 4-Hydroxyphenylacetaldoxime + AH2 + H2 | not balanced as written (MI:H:1/N:-1/R:-1|CI:1)
rxn06613 | rxn06613 | CoproporphyrinogenIII + A <=> 6 H+ + Coproporphyrin III + AH2 | not balanced as written (MI:N:-1/R:-1|CI:6)
rxn06637 | rxn06637 | H2O + 4-Imidazolone-5-propanoate <=> Formylisoglutamate | not balanced as written (CPDFORMERROR)
rxn06650 | rxn06650 | Substituted beta-amino acid <=> H2O + Penicillin G | not balanced as written (CPDFORMERROR)
rxn06714 | rxn06714 | 1-Phosphatidyl-1D-myo-inositol 3-phosphate <=> Phosphatidylinositol-3,4,5-trisphosphate | not balanced as written (MI:H:-2/O:6/P:2|CI:-4)
rxn06732 | rxn06732 | H2O + 1,6,6-Trimethyl-2,7-dioxabicyclo[3.2.2]nonan-3-one <=> 4,5-Dihydro-5,5-dimethyl-4-(3-oxobutyl)furan-2(3H)-onehexanoate | not balanced as written (CPDFORMERROR)
rxn06747 | rxn06747 | alpha-D-Galactosyl-1,3-D-galactosylbeta-1,4-N-acetyglucosaminyl- glycopeptide <=> Gal-alpha1->3(Fuc-alpha1->2)Gal-beta1->3GlcNAc-beta1->3LacCer | not balanced as written (MI:C:9/H:14/N:-6/O:5/R:1|CI:-1)
rxn06780 | rxn06780 | 19-Hydroxytestosterone => 2 H+ + 19-Oxotestosterone | dG'0 -6.6 +/- 0.5 kcal/mol (eQuilibrator); not balanced as written (CI:2)
rxn06791 | rxn06791 | zeta-Carotene + A <=> Lycopene + AH2 | not balanced as written (MI:H:-4/N:-1/R:-1)
rxn06801 | rxn06801 | 3-Sulfinopyruvate <=> Pyruvate + SO2 | not balanced as written (CPDFORMERROR)
rxn06808 | rxn06808 | H2O + Formylisoglutamate <=> Isoglutamate | not balanced as written (CPDFORMERROR)
rxn06809 | rxn06809 | O2 + Indole-5,6-quinone <=> H2O + Melanin | not balanced as written (MI:C:10/H:7/N:1/O:1)
rxn06816 | rxn06816 | Selenocysteine <=> Selenocysteine selenate | not balanced as written (MI:O:2|CI:2)
rxn06819 | rxn06819 | NADPH + 3'-Phosphoadenylylselenate <=> NADP + Selenite + 3',5'-Adenosine 5'-diphosphate | not balanced as written (CPDFORMERROR)
rxn06821 | rxn06821 | AH2 + H2 + N-Hydroxy-amino acid <=> A + 2-Oxoacid oxime | not balanced as written (MI:H:-5/N:1/R:1|CI:-1)
rxn06829 | rxn06829 | (3Z)-Phycocyanobilin + A <=> (3Z)-Phycoerythrobilin + AH2 | not balanced as written (MI:N:-1/R:-1)
rxn06830 | rxn06830 | 2-Polyprenylphenol <=> 4-Hydroxy-3-polyprenylbenzoate | not balanced as written (MI:C:1/H:-1/O:2|CI:-1)
rxn06885 | rxn06885 | Phosphonoacetaldehyde + AH2 <=> 2-Hydroxyethylphosphonate + A | not balanced as written (MI:H:2/N:1/R:1)
rxn06902 | rxn06902 | 6 H+ + DNTP + 6 e- <=> 2 H2O + Aminoparathion | not balanced as written (MI:R:-6|CI:-6)
rxn07094 | rxn07094 | CMP => CMP-KDO | not balanced as written (MI:C:-8/H:-12/O:-7)
rxn07119 | rxn07119 | N-Hydroxy-L-tyrosine + A <=> CO2 + (Z)-4-Hydroxyphenylacetaldehyde-oxime + AH2 + H2 | not balanced as written (MI:H:1/N:-1/R:-1|CI:1)
rxn07121 | rxn07121 | 3-Aminopropiononitrile => L-3-Cyanoalanine | not balanced as written (MI:C:-1/H:1/O:-2|CI:1)
rxn07124 | rxn07124 | p-hydroxyphenylpyruvate => CO2 + (S)-4-Hydroxymandelate | not balanced as written (MI:O:2)
rxn07330 | rxn07330 | NADPH + 4,4-Dimethyl-5alpha-cholesta-8-en-3beta-ol => NADP + 3 H+ + 14-Demethyllanosterol | not balanced as written (CI:-4)
rxn07371 | rxn07371 | gamma-Carotene + H2 => 1',2'-Dihydro-gamma-carotene
rxn07373 | rxn07373 | gamma-Carotene + H2 => 4 H+ + 1',2'-Dihydrochlorobactene | not balanced as written (CI:4)
rxn07416 | rxn07416 | Thermocryptoxanthin-11 => beta-Cryptoxanthin | not balanced as written (MI:C:17/H:30/O:6)
rxn07417 | rxn07417 | Thermocryptoxanthin-13 => beta-Cryptoxanthin | not balanced as written (MI:C:19/H:34/O:6)
rxn07418 | rxn07418 | Thermocryptoxanthin-15 => beta-Cryptoxanthin | not balanced as written (MI:C:21/H:38/O:6)
rxn07419 | rxn07419 | Thermocryptoxanthin-11 => Thermozeaxanthin-13 | not balanced as written (MI:C:2/H:4/O:1)
rxn07420 | rxn07420 | Thermocryptoxanthin-13 => Thermozeaxanthin-15 | not balanced as written (MI:C:2/H:4/O:1)
rxn07421 | rxn07421 | Thermocryptoxanthin-15 => Thermozeaxanthin-17 | not balanced as written (MI:C:2/H:4/O:1)
rxn07422 | rxn07422 | Thermozeaxanthin-13 => Zeaxanthin | not balanced as written (MI:C:19/H:34/O:6)
rxn07423 | rxn07423 | Thermozeaxanthin-15 => Zeaxanthin | not balanced as written (MI:C:21/H:38/O:6)
rxn07424 | rxn07424 | Thermozeaxanthin-17 => Zeaxanthin | not balanced as written (MI:C:23/H:42/O:6)
rxn07425 | rxn07425 | Thermobiszeaxanthin-13-13 => Thermozeaxanthin-13 | not balanced as written (MI:C:19/H:34/O:6)